Compound: Phosphatidylglycerol
KEGG compound C00344
Also called: 3-(3-sn-Phosphatidyl)glycerol; 3(3-Phosphatidyl-)glycerol; PtdGro

Properties:
  Formula: C8H13O10PR2

Reactions:
  Phosphatidylglycerol + H2O <=> 1,2-Diacyl-sn-glycerol + sn-Glycerol 3-phosphate (R02027, EC 3.1.4.3, 3.1.4.-)
  Phosphatidylglycerophosphate + H2O <=> Phosphatidylglycerol + Orthophosphate (R02029, EC 3.1.3.27)
  Phosphatidylglycerol + CDP-diacylglycerol <=> Cardiolipin + CMP (R02030, EC 2.7.8.41)
  L-Alanyl-tRNA + Phosphatidylglycerol <=> tRNA(Ala) + 3-O-L-Alanyl-1-O-phosphatidylglycerol (R03039, EC 2.3.2.11)
  L-Lysyl-tRNA + Phosphatidylglycerol <=> tRNA(Lys) + 3-O-L-Lysyl-1-O-phosphatidylglycerol (R03771, EC 2.3.2.3)
  Phosphatidylglycerol + Membrane-derived-oligosaccharide D-glucose <=> 1,2-Diacyl-sn-glycerol + Membrane-derived-oligosaccharide 6-(glycerophospho)-D-glucose (R04511, EC 2.7.8.20)
  Aminoacyl-tRNA + Phosphatidylglycerol <=> Aminoacyl-phosphatidylglycerol + tRNA (R04684)
  Phosphatidylglycerol + Diglucosyldiacylglycerol <=> 1,2-Diacyl-sn-glycerol + Glycerophosphoglycoglycerolipid (R05081, EC 2.7.8.20)
  2 Phosphatidylglycerol <=> Cardiolipin + Glycerol (R07390, EC 2.7.8.-)
  Acyl-CoA + 1-Acyl-sn-glycero-3-phosphoglycerol <=> CoA + Phosphatidylglycerol (R09036, EC 2.3.1.-)
  Phosphatidylglycerol + alpha-Kojibiosyldiacylglycerol <=> 1,2-Diacyl-sn-glycerol + Glycerophosphoglycoglycerolipid (R10849, EC 2.7.8.20)
  Phosphatidylglycerol + Phosphatidylethanolamine <=> Cardiolipin + Ethanolamine (R11062, EC 2.7.8.-)
  Phosphatidylglycerol + GalGlc-DAG <=> 1,2-Diacyl-sn-glycerol + GroP-Gal-Glc-DAG (R12810)
  n Phosphatidylglycerol + GroP-Gal-Glc-DAG <=> n 1,2-Diacyl-sn-glycerol + Polyglycerolphosphate lipoteichoic acid (R12813)
  Phosphatidylglycerol + Glc2-DAG <=> 1,2-Diacyl-sn-glycerol + GroP-Glc2DAG (R12900, EC 2.7.8.20)
  n Phosphatidylglycerol + GroP-Glc2DAG <=> n 1,2-Diacyl-sn-glycerol + Polyglycerolphosphate lipoteichoic acid (R12901)

Pathways:
  Teichoic acid biosynthesis (map00552)
  Glycerophospholipid metabolism (map00564)
  Metabolic pathways (map01100)

Classification:
  Compounds with biological roles > Lipids > Phospholipids > Glycerophospholipids
  Anatomical Therapeutic Chemical (ATC) classification > A ALIMENTARY TRACT AND METABOLISM > A05 BILE AND LIVER THERAPY > A05B LIVER THERAPY, LIPOTROPICS > A05BA Liver therapy > A05BA10 Phospholipids

Comment:
  Generic compound in reaction hierarchy
  ATC code: A05BA10

Cross-references:
  PubChem: 3637
  ChEBI: 17517
  NIKKAJI: J453.835H
